Organism: Pseudomonas aeruginosa UCBPP-PA14
EC: 6.1.1.7
Copies in the complex: 2

## Function
Catalyzes the attachment of alanine to tRNA(Ala) in a two-step reaction: alanine is first activated by ATP to form Ala-AMP and then transferred to the acceptor end of tRNA(Ala). Also edits incorrectly charged Ser-tRNA(Ala) and Gly-tRNA(Ala) via its editing domain.

## Reactions catalysed
L-Alanine + Adenosine triphosphate + Hydrogen Ion + tRNA(Ala) => Pyrophosphate + Adenosine monophosphate + L-Alanyl-tRNA(Ala)

Enzyme or complex:  alanyl-tRNA synthetase (Alanine--tRNA ligase, alaS, UniProt Q02I63)